Curated lipid reactions of one Homo sapiens enzyme (SwissLipids):

1. H2O + sphingosine 1-phosphate + ATP => sphingosine 1-phosphate + ADP + H+ + phosphate (RHEA:38952)
2. ATP + H2O + leukotriene C4 => H+ + ADP + phosphate + leukotriene C4 (RHEA:38964)
3. 17beta-estradiol 17-O-(beta-D-glucuronate)(in) + ATP + H2O => 17beta-estradiol 17-O-(beta-D-glucuronate)(out) + ADP + H(+) + phosphate (RHEA:60129)

Name of this entry: ABCC1 (ATP-binding cassette sub-family C member 1, P33527), Homo sapiens.